ERG2 (SGD:S000004815)
GO-CAM causal activity model. Organism: Saccharomyces cerevisiae S288C.

Annotated activities:
- ERG2 has C-8 sterol isomerase activity [PMID 18459942]
- ERG2 acts in ergosterol biosynthetic process [PMID 18459942]
Other statements:
- ERG2 (located in endoplasmic reticulum) [PMID 26928762]